Epigenomic editors can be employed to slow or reverse aging
Epigenome Engineering Using dCas Systems for Biomedical Applications and Biotechnology: Current Achievements, Opportunities and Challenges. Maxim A. Kovalev, et al. Int J Mol Sci. 2025 Jul;26(13). PMC12250444, F10

Epigenomic editors can be employed to slow or reverse aging. (A) methylation of several genes such as PDE4C can increase epigenetic age in some cell types; probably, demethylation of these genes in senescent cells can rejuvenate them (the reverse pathway is marked with a “?”). (B) activation of Oct4 in HGPS mice can alleviate their symptoms. Created with BioRender.com

Automatic matches of the figure's words to Homo sapiens gene names (unchecked): FHL2, PDE4C, KLF14, ELOVL2, TEAD1, HSF1
